The Mitochondrial Fission Factor (MFF) Family (TC 8.A.166)

Transporter Classification Database family. Class 8: Accessory Factors Involved in Transport; subclass 8.A: Auxiliary transport proteins.

The Mitochondrial Fission Factor (MFF) Family Seo et al. 2019 identified Mitochondrial Fission Factor (MFF) as a novel transcriptional target of oncogenic Myc overexpressed in primary and metastatic cancers, compared to normal tissues. Biochemically, MFF isoforms, MFF1 and MFF2 associate with the Voltage-Dependent Anion Channel-1 (VDAC1) at the mitochondrial outer membrane in vivo. Disruption of this complex by MFF silencing induces general collapse of mitochondrial functions with increased outer membrane permeability, loss of inner membrane potential, Ca2+ unbalance, bioenergetic defects and activation of cell death pathways. In turn, this inhibits tumour cell proliferation, suppresses colony formation and reduces xenograft tumour growth in mice. MFF1 and MFF2, which controls mitochondrial size and shape (i.e., mitochondrial dynamics) were overexpressed in patients with non-small cell lung cancer and formed homo- and heterodimeric complexes with VDAC1 (See TC# 1.B.8). MFF inserted into the interior hole of the VDAC1 ring using Arg225, Arg236, and Gln241 as key contact sites (Seo et al. 2019). A cell-permeable MFF Ser223-Leu243 d-enantiomeric peptidomimetic disrupted the MFF-VDAC1 complex, depolarized mitochondria, and triggered cell death in heterogeneous tumor types, including drug-resistant melanoma but had no effect on normal cells. In preclinical models, treatment with the MFF peptidomimetic was well-tolerated and demonstrated anticancer activity in patient-derived xenografts, primary breast and lung adenocarcinoma 3D organoids, and glioblastoma neurospheres. Thus, the MFF-VDAC1 complex is a regulator of mitochondrial cell death and an actionable therapeutic target in cancer (Rao 2019). Members of this family appear to derive exclusively from animals.